ZAP70 (zeta-chain (TCR) associated protein kinase 70kDa)
Signalling relations curated in SPIKE. Organism: Homo sapiens.

Upstream: ACP1 activates (+) ZAP70 by dephosphorylation [Bottini 2002, PMID 11976341]
Upstream: LCK activates (+) ZAP70 by phosphorylation [Pacini 1998, PMID 9685404]
Upstream: ZAP70 activates (+) ZAP70 by phosphorylation [Neumeister 1995, PMID 7760813]
Downstream: ZAP70 activates (+) SHC1 by phosphorylation [Pacini 1998, PMID 9685404]
Downstream: ZAP70 activates (+) MUC1 by phosphorylation [Li 2004, PMID 14766232]
Downstream: ZAP70 activates (+) GAB2 by phosphorylation [Yamasaki 2001, PMID 11572860]
Downstream: ZAP70 activates (+) ZAP70 by phosphorylation [Neumeister 1995, PMID 7760813]
Downstream: ZAP70 activates (+) DBNL by phosphorylation [Han 2003, PMID 14557276]
Downstream: ZAP70 activates (+) VAV1 by phosphorylation [Salojin 1999, PMID 10395678]
Downstream: ZAP70 activates (+) LAX1 by phosphorylation [Zhu 2002, PMID 12359715]
Downstream: ZAP70 activates (+) LCP2 by phosphorylation [Bubeck Wardenburg 1996, PMID 8702662]
Downstream: ZAP70 activates (+) SH2B3 by phosphorylation [Takaki 1997, PMID 9169414]
Downstream: ZAP70 activates (+) DUSP3 by phosphorylation [Alonso 2003, PMID 12447358]
Interacts with: SHC1 (IP) [PMID 9685404, 15688026, 16189514]; ERBB3 [PMID 16273093]; PTPN22 [PMID 16461343]; DUSP3 [PMID 12447358]; PTPN6 (IP) [PMID 16189514]; CD247 (IP) [PMID 8366117, 16189514]; NFAM1 [PMID 15143214]; SLA2 [PMID 11891219]; CD79B [PMID 12393534]; DBNL (IP) [PMID 14557276, 16189514]; FYN (IP) [PMID 7760813, 16713569]; ACP1 (IP) [PMID 16189514]; LAT [PMID 16906159]; PIK3R1 [PMID 17038529]; PLCG1 [PMID 7629168]; RASA1 (IP) [PMID 7760813, 16189514]; DEF6 [PMID 12648457]; GAB2 [PMID 11572860]; FCGR3A (IP) [PMID 16189514]; CD3E [PMID 8366117]; EGFR [PMID 16273093]; MUC1 [PMID 14766232]; HSP90AA1 (IP) [PMID 16888650]; ABL1 [PMID 7760813]; VAV1 (IP) [PMID 16189514]
Interacts with: CD5 [PMID 9378960]; PTK2B [PMID 10867021]; SHB [PMID 12084069]; WIPF1 [PMID 12504004]; SLA (IP) [PMID 10449770, 16189514]; CBL [PMID 8798643]; TUBA4A (IP) [PMID 16189514]; CRK (IP) [PMID 16339550, 16713569]; GRB2 [PMID 8798643]; LCK (IP) [PMID 10318843, 10556826, 16189514]; CBLB (IP) [PMID 10074432, 16189514, 17038529]